Ortholog: BTB/POZ domain-containing protein 14
KEGG ortholog K10486
Symbol: BTBD14

## Diseases
  Neurodevelopmental disorder with structural brain abnormalities (H02470)

## Functional classification
  KEGG Orthology (KO) > Brite Hierarchies > Protein families: genetic information processing > Ubiquitin system
  Ubiquitin system > Ubiquitin ligases (E3) > Multi subunit type E3 > Cul3 complex > Adoptor and target recognizing subunit (BTB)

## Genes in model organisms
  Homo sapiens (human): NACC1, NACC2
  Mus musculus (house mouse): Nacc1, Nacc2
  Rattus norvegicus (rat): Nacc1, Nacc2
  Danio rerio (zebrafish): nacc2, nacc1a, nacc2l, nacc1b

## References
  Nakayama K et al. A BTB/POZ protein, NAC-1, is related to tumor recurrence and is essential for tumor growth and survival. Proc Natl Acad Sci U S A 103:18739-44 (2006) doi:10.1073/pnas.0604083103
